Organism: Shewanella sediminis (strain HAW-EB3)

Sub-pathway: dUMP from dCTP (dUTP route)
Step 2 of 2: Deoxyuridine 5'-triphosphate nucleotidohydrolase, gene dut (Ssed_0383), UniProt A8FQ73, EC 3.6.1.23
  dUTP + H2O = dUMP + diphosphate + H(+) [RHEA:10248]
  Cofactors: Mg(2+)
  Function: This enzyme is involved in nucleotide metabolism: it produces dUMP, the immediate precursor of thymidine nucleotides and it decreases the intracellular concentration of dUTP so that uracil cannot be incorporated into DNA.
  Evidence for the pathway: by sequence model

Pathway: dUMP biosynthesis (pyrimidine metabolism) in Shewanella sediminis (strain HAW-EB3).
